Transport Outer Membrane in Escherichia coli O157:H7 str. EC4115
Subsystem of iECH74115_1262, a genome-scale metabolic model of Escherichia coli O157:H7 str. EC4115. It holds 1 reaction and 5 genes.

- H+ [periplasm] + Salmochelin-S4-Fe-III [extracellular space] => H+ [cytosol] + Salmochelin-S4-Fe-III [periplasm]. Salmochelin S4 Fe III transport via ton system extracellular, encoded by (fepA [ECH74115_0667] or cirA [ECH74115_3290]) and (tonB [ECH74115_1739] and exbD [ECH74115_4316] and exbB [ECH74115_4317]). MetaNetX MNXR104258.

Genes: fepA, cirA, tonB, exbD, exbB